Gene cluster studied by experiment.
Organism: Neorhodopirellula lusitana
Genome: NZ_CAWLDM010000001.1, 6897268-6909411
Loci: 
Evidence: RNA-seq, differential gene expression, HPAEC-PAD, SDS-PAGE, para-hydroxybenzoic acid (PAHBAH) assay, reducing-sugar assay, Carbohydrate Polyacrylamide Gel Electrophoresis (C-PAGE), enzyme activity assay 
PMID: 39738071

Genes in order:

ACI5KW_RS25295, 1-1623 (+): MotA/TolQ/ExbB proton channel family protein
ACI5KW_RS25300, 1626-2438 (+): signal transduction protein, Hemerythrin
ACI5KW_RS25305, 2435-3568 (+): hypothetical protein
ACI5KW_RS25310, 3812-5254 (+): sulfatase
ACI5KW_RS25315, 5409-6920 (-): CAZyme, GH29
ACI5KW_RS25320, 7058-9598 (-): CAZyme, GH95
ACI5KW_RS25325, 9818-11590 (-): signal transduction protein, FecR
ACI5KW_RS25330, 11587-12144 (-): transcription factor, HTH_1,DBD-SUPERFAMILY + 0039939

Together, these records describe fucoidan degradation locus of Neorhodopirellula lusitana (PUL0784).